Organisms with evidence: Zea mays
Source: PlantCyc 17.0

Reaction steps:
1. geranylgeranyl pyrophosphate => (-)-ent-copalyl pyrophosphate (EC 5.5.1.13)
   enzyme: ent-copalyl diphosphate synthase [Setaria italica], encoded by Seita.9G351400, Seita.9G262400, Seita.2G144900, Seita.1G203600
   enzyme: ent-copalyl diphosphate synthase [Zea mays], encoded by Zm00001eb167120
   enzyme: ent-copalyl diphosphate synthase, encoded by Pavir.9KG170400, Pavir.3KG444700, Pavir.1KG339400, Pavir.9NG385700
   enzyme: ent-copalyl diphosphate synthase [Oryza sativa], encoded by CPS1; evidence: PMID 15341631. Note: The OsCPS1 gene isolated from Oryza sativa encodes an ent-copalyl diphosphate synthase (ent-CPD synthase). This recombinant enzyme expressed as a GST-fusion in E.coli was shown to convert geranylgeranyl diphosphate (GGDP) into ent-copalyl diphosphate. Unlike the other ent-copalyl diphosphate synthase encoded by OsCyc2, which is apparently involved in phytoalexins biosynthesis, OsCPS1 is involved in gibberellins biosynthesis [PMID 15341631, 15075394].
   enzyme: ent-copalyl diphosphate synthase [Oryza sativa], encoded by Cyc2 (CYC2); evidence: PMID 15341631. Note: The OsCyc2 gene isolated from Oryza sativa encodes an ent-copalyl diphosphate synthase (ent-CPD synthase). This recombinant enzyme expressed as a GST-fusion in E.coli was shown to convert geranylgeranyl diphosphate (GGDP) into ent-copalyl diphosphate. Unlike the other ent-copalyl diphosphate synthase encoded by OsCPS1, which is apparently involved in gibberellins biosynthesis, OsCyc2 is involved in phytoalexins biosynthesis.
   enzyme: ent-copalyl pyrophosphate synthase [Zea mays], encoded by Zm00001d032961; evidence: PMID 7696880
   enzyme: ent-copalyl diphosphate synthase [Arabidopsis thaliana], encoded by CPS (AT4G02780); evidence: PMID 12805613, 7994182. Note: The Arabidopsis thaliana ga1 mutants are male-sterile dwarfs whose mutant phenotypes can be restored by application of exogenous gibberellin (GA). These mutants contain reduced levels of GAs and the ent-kaurene synthase activity in cell-free preparations from ga1 mutants is very low compared to wild-type. The functional study of the CPS (GA1) demonstrated that the protein encoded by this gene has ent-kaurene synthase A activity, which is responsible for the conversion of geranylgeranyl diphosphate (GGPP) into ent-kaurene biosynthesis intermediate: copalyl diphosphate (CPP). The gene was expressed in E.coli where it was shown to convert GGPP into CPP.
   enzyme: ent-copalyl diphosphate synthase [Zea mays], encoded by cpps2. Note: CPPS2, aka AN2 is an ent-copalyl diphosphate (ent-CPP) synthase from maize that has been functionally characterized following expression in E.coli and partial purification. The sequence associated with this enzyme was obtained from a maize inbred variety known as CO387 [PMID 16307364, 21402917]. A related CPPS protein, AN1 [anther ear1) from maize also has this enzymatic activity (Genbank Ref_Seq: NM_001111859, UniProt Q41771). However, while AN1 appears to be involved largely in gibberellin metabolism, CPPS2 is more likely to serve in the production of defense compounds, such as the kauralexins, because its transcript levels are upregulated in response to the fungal pathogens Fusarium graminearum, Ustilago maydis, and Rhizopus microsporus[PMID 18564380, 16307364, 21402917].
   enzyme: ent-kaurene synthase [Physcomitrium patens], encoded by CPS/KS; evidence: PMID 17064690. Note: A cDNA clone was isolated from the moss Physcomitrella patens and recombinantly expressed and characterized. The expressed protein is a bifunctional enzyme with similarity to the fungal bifunctional copalyl diphosphate synthase (CPS) and ent-kaurene synthase (KS). This enzyme catalyzes the conversion of all-trans-geranyl-geranyl diphosphate into ent-16-a-hydroxy-kaurene without the formation of the intermediate copalyl diphosphate as observed in higher plants. By mutation complementation studies, it was shown that the enzyme sequence has the signature motifs DVDD and DDYFD. The DVDD motif has the CPS actvity and the DDYFD has the KS activity.
2. (-)-ent-copalyl pyrophosphate => dolabradiene + pyrophosphate (EC 4.2.3.196)
   enzyme: dolabradiene synthase [Zea mays], encoded by KSL4 (ZEAMMB73_Zm00001d032858); evidence: PMID 26620527, 29475898. Note: The maize genome contains six class I diterpene synthases. Three of those, TPS1, SL3, and SL5, have been shown to encode EC 4.2.3.19, ent-kaurene synthase. The KSL4 gene is co-localized on chromosome 1 with the AN1 and AN2 genes, which encode EC 5.5.1.13, ent-copalyl diphosphate synthase. To find out the function of this enzyme, the gene was cloned and co-expressed in Escherichia coli with one of three copalyl diphosphate synthases - AN2 (EC 5.5.1.13, ent-copalyl diphosphate synthase), the rice CPS4 (EC 5.5.1.14, syn-copalyl-diphosphate synthase), or grand fir abietadiene synthase variant tha produces (+)-copalyl diphosphate (EC 5.5.1.12, copalyl diphosphate synthase). When co-expressed with AN2 the enzyme formed a product that was identified as dolabradiene. The enzyme was also active with (+)-copalyl diphosphate and with 9α-copalyl diphosphate (syn-CPP), forming low amounts of several other diterpenoids. However, these activites are not relevant in plantae.
3. dolabradiene + dioxygen + a reduced [NADPH-hemoprotein reductase] => 15,16-epoxydolabrene + H2O + an oxidized [NADPH-hemoprotein reductase] (EC 1.14.14.159)
   enzyme: dolabradiene monooxygenase [Zea mays], encoded by CYP71Z18 (100273457); evidence: PMID 26471326, 29475898. Note: Microarray analysis of the maize transcriptional response to infection with the fungal pathogens Ustilago maydis and Fusarium graminearum has identified the CYP71Z18 gene as a candidate for participation in zealexin biosynthesis. The gene is induced under these conditions, and is homologous to the CYP71Z6 and CYP71Z7 that act in rice (di)terpenoid phytoalexin biosynthesis. In order to study the protein, the gene was cloned, with the N-terminal transmembrane helix sequence replaced with a leader peptide, and co-expressed with the CPR gene, encoding cytochrome P450 reductase, in a strain of Escherichia coli that also produced (S)-β-macrocarpene. Extracts of the resulting culture contained three major oxidation products, which were identified as an alcohol, aldehyde, and carboxylate modifications, respectively. Thus, CYP71Z18 sequentially oxidizes (S)-β-macrocarpene via alcohol and aldehyde intermediates to form zealexin A1. CYP71Z16 (dolabradiene monooxygenase) and CYP71Z18 were shown to be able to catalyze the activities of each other to some extent.
   enzyme: dolabradiene monooxygenase [Zea mays], encoded by CYP71Z16 (ZEAMMB73_Zm00001d014136); evidence: PMID 29475898. Note: Upon the identification of the KSL4 gene as encoding an EC 4.2.3.196, dolabradiene synthase, a search was conducted for maize cytochrome P450 proteins that are active with dolabradiene. The search included members of the CYP71, CYP76, and CYP99 families, which are known to function in terpenoid metabolism. The search identified the CYP71Z16 gene, which showed high protein sequence similarity (89%) to the CYP71Z18 gene, which is involved in zealexin biosynthesis. To characterize the enzyme, a codon-optimized and N-terminally modified CYP71Z16 gene was synthesized and co-expressed in Escherichia coli with AN2 and KSL4, as well as the maize CPR2 gene, which encodes cytochrome P450 reductase. When all four enzymes were co-expressed, the recombinant host converted dolabradiene into two new products that were identified as 15,16-epoxydolabrene and 3β-hydroxy-15,16-epoxydolabrene. The absence of a mono-hydroxyl intermediate suggests a reaction sequence of epoxidation at C-16 followed by hydroxylation at C-3. CYP71Z16 and CYP71Z18 (zealexin A1 synthase) were shown to be able to catalyze the activities of each other to some extent.
4. 15,16-epoxydolabrene + dioxygen + a reduced [NADPH-hemoprotein reductase] => 3β-hydroxy-15,16-epoxydolabrene + H2O + an oxidized [NADPH-hemoprotein reductase] (EC 1.14.14.159)
   enzyme: epoxydolabrene monooxygenase [Zea mays], encoded by CYP71Z18 (100273457); evidence: PMID 26471326, 29475898. Note: Microarray analysis of the maize transcriptional response to infection with the fungal pathogens Ustilago maydis and Fusarium graminearum has identified the CYP71Z18 gene as a candidate for participation in zealexin biosynthesis. The gene is induced under these conditions, and is homologous to the CYP71Z6 and CYP71Z7 that act in rice (di)terpenoid phytoalexin biosynthesis. In order to study the protein, the gene was cloned, with the N-terminal transmembrane helix sequence replaced with a leader peptide, and co-expressed with the CPR gene, encoding cytochrome P450 reductase, in a strain of Escherichia coli that also produced (S)-β-macrocarpene. Extracts of the resulting culture contained three major oxidation products, which were identified as an alcohol, aldehyde, and carboxylate modifications, respectively. Thus, CYP71Z18 sequentially oxidizes (S)-β-macrocarpene via alcohol and aldehyde intermediates to form zealexin A1. CYP71Z16 (dolabradiene monooxygenase) and CYP71Z18 were shown to be able to catalyze the activities of each other to some extent.
   enzyme: epoxydolabrene monooxygenase [Zea mays], encoded by CYP71Z16 (ZEAMMB73_Zm00001d014136); evidence: PMID 29475898. Note: Upon the identification of the KSL4 gene as encoding an EC 4.2.3.196, dolabradiene synthase, a search was conducted for maize cytochrome P450 proteins that are active with dolabradiene. The search included members of the CYP71, CYP76, and CYP99 families, which are known to function in terpenoid metabolism. The search identified the CYP71Z16 gene, which showed high protein sequence similarity (89%) to the CYP71Z18 gene, which is involved in zealexin biosynthesis. To characterize the enzyme, a codon-optimized and N-terminally modified CYP71Z16 gene was synthesized and co-expressed in Escherichia coli with AN2 and KSL4, as well as the maize CPR2 gene, which encodes cytochrome P450 reductase. When all four enzymes were co-expressed, the recombinant host converted dolabradiene into two new products that were identified as 15,16-epoxydolabrene and 3β-hydroxy-15,16-epoxydolabrene. The absence of a mono-hydroxyl intermediate suggests a reaction sequence of epoxidation at C-16 followed by hydroxylation at C-3. CYP71Z16 and CYP71Z18 (zealexin A1 synthase) were shown to be able to catalyze the activities of each other to some extent.
5. 3β-hydroxy-15,16-epoxydolabrene + H2O => 3β,15,16-trihydroxydolabrene (EC 3.3.2)
   no enzyme is linked to this step in the database

Genes (18): Seita.9G351400, Zm00001eb167120, Pavir.9KG170400, Pavir.3KG444700, CPS1, Cyc2, Seita.9G262400, Zm00001d032961, Pavir.1KG339400, Pavir.9NG385700, CPS, cpps2, CPS/KS, Seita.2G144900, Seita.1G203600, KSL4, CYP71Z18, CYP71Z16

This is the pathway dolabralexins biosynthesis

Identifier: PWY-7994
Pathway class: Diterpenoid Biosynthesis
Linked pathways: geranylgeranyl pyrophosphate -> geranylgeranyl pyrophosphate biosynthesis
Expected taxonomic range: Viridiplantae
References: PMID 29475898

Summary:
Diterpenoids are a large class of more than 10,000 known compounds, with diverse physiological and biological functions. Plants typically harbor a widely conserved subset of diterpenoids with diverse roles in chemical ecology and plant adaptation. Two groups of terpenoids, the diterpenoid kauralexins and the sesquiterpenoid zealexins, are well described from maize (although their biosynthesis is not well understood). These compounds participate in defense against pathogenic fungi, both above and below-ground. The kauralexins also function as insect feeding deterrents, and accumulate in response to salt and drought stress. This pathway describes the biosynthesis of a different branch of diterpenoids known as dolabralexins Dolabralexins biosynthesis is induced by oxidative stress and elicitation with the fungal pathogens Fusarium verticillioides and Fusarium graminearum. 15,16-Epoxydolabrene significantly inhibited the growth of both pathogens in vitro, while 3β,15,16-trihydroxydolabrene inhibition was limited to Fusarium verticillioides [PMID 29475898]. The core compound of this branch, dolabradiene, is formed from the common precursor geranylgeranyl diphosphate by the action of two diterpene synthases - EC 5.5.1.13, ent-copalyl diphosphate synthase (AN2) and EC 4.2.3.196, dolabradiene synthase (KSL4). This compound is then converted into 15,16-epoxydolabrene and its hydroxylated form 3β-hydroxy-15,16-epoxydolabrene by the cytochrome P-450 EC 1.14.14.159, dolabradiene monooxygenase (CYP71Z16). Hydrolysis of the epoxy group of 3β-hydroxy-15,16-epoxydolabrene leads to formation of a tri-hydroxylated form, which accumulates as the dominant dolabralexin pathway metabolite. It is not known whether 3β,15,16-trihydroxydolabrene is formed via an enzymatic or spontaneous hydrolysis [PMID 29475898]. The production of dolabralexin is inducible. Increased transcript levels of all three genes was observed upon exposure to CuSO4, with AN2 showing the most significant up-regulation of ~400-fold. Similarly, accumulation of dolabradiene, 15,16-epoxydolabrene, and 3β,15,16-trihydroxydolabrene was induced significantly by inoculation with live Fusarium spores.
